Caption: Probable sites of ROS formation during LCFA degradation and the mechanisms employed by ubiquinone to mitigate LCFA-induced oxidative stress. Exogenous LCFAs are transported inside the cell by an outer membrane protein, FadL. Subsequently, the inner membrane-associated acyl-CoA synthetase, FadD, extracts LCFAs from the inner membrane concomitant with esterification to acyl-CoA. Acyl-CoAs are degraded to acetyl-CoA via the β-oxidation pathway mediated by enzymatic activities of FadE, FadB, and FadA. Acetyl-CoA feeds into the TCA cycle for further metabolism. High NADH/NAD+ and FADH2/FAD ratios during β-oxidation and TCA cycle increase the electron flow in the ETC thereby increasing electron leakage and autoxidation of the reduced form of NADH dehydrogenase resulting in ROS formation. In addition, a predominant source of ROS could be the acyl-CoA dehydrogenase, FadE, which reduces FAD to FADH2. Ubiquinone limits ROS formation by rapidly transferring electrons from upstream dehydrogenases to terminal oxidases (Cyo and Cyd) thus preventing electron leakage and autoxidation of the reduced form of dehydrogenases. In addition, the quinol peroxidase activity of Cyd will detoxify H2O2. Arrows with e− labeled on the line show the direction of electron transfer. Dotted arrows indicate reactions for which either the components involved are not known (oxidation of FadE and electron transfer from FadE to the ETC) or the mechanisms are not established in vivo (detoxification of H2O2 by Cyd). Abbreviations: Oaa, oxaloacetate; Cit, citrate; Isocit, isocitrate; α-KG, α-ketoglutarate; Suc-CoA, succinyl-CoA; Suc, succinate; Fum, fumarate; Mal, malate; Glo, glyoxylate; O2−, superoxide; Sdh, succinate dehydrogenase; Q8, ubiquinone-8; Q8H2, ubiquinol-8; Cyd, cytochrome bd; Cyo, cytochrome bo.
Paper: A genome-wide screen in Escherichia coli reveals that ubiquinone is a key antioxidant for metabolism of long-chain fatty acids. Shashank Agrawal, et al. J Biol Chem. 2017 Dec 8;292(49):20086-20099. PMC5723998, F6
Pathway figure: Probable sites of ROS formation during LCFA degradation and the mechanisms employed by ubiquinone to mitigate LCFA-induced oxidative stress
